A compound

[Properties]
- Formula: C24H38O4
- Exact mass: 390.2770
- Mol weight: 390.56

[Classification]
- Lipids > ST  Sterol lipids > ST04 Bile acids and derivatives > ST0401 C24 bile acids, alcohols, and derivatives

The compound described above: Apocholic acid
KEGG compound C15375
Also called: 3alpha,12alpha-Dihydroxy-5beta-chol-8(14)-en-24-oic acid

[Cross-references]
- CAS: 641-81-6
- PubChem: 17396372
- ChEBI: 79877
- LIPIDMAPS: LMST04010224
- NIKKAJI: J1.718C
